Pathway figure: Model of CaS receptor sorting traffic
Paper: Regulation of calcium-sensing-receptor trafficking and cell-surface expression by GPCRs and RAMPs. Tristan Bouschet, et al. Trends Pharmacol Sci. ;29(12):633-639. PMC3310155, F1
Automatic matches of the figure's words to Homo sapiens gene names (unchecked): CASR, RAMP1, RAMP3

Caption: Model of CaS receptor sorting traffic. During synthesis the polypeptide, together with the ribosome, is targeted to the rough ER due to the presence of the signal sequence (co-translational transport). Upon completion of synthesis, the receptor becomes anchored in the ER membrane in an orientation maintained throughout the secretory pathway. In the ER, CaS receptor monomers assemble as homodimers, which are retained (stop sign) and are core glycosylated. CaS receptor dimers in association with RAMP1 or RAMP3 bypass the ER retention and reach the Golgi apparatus where they are terminally glycosylated before being delivered to the plasma membrane (PM). For clarity, additional proteins modulating CaS receptor traffic such as GABAB1 and GABAB2 are not indicated. The stoichiometry between RAMP and the CaS receptor is not known but, for simplicity, we depict one RAMP per CaS receptor homodimer. Figure adapted and reproduced, with permission of the Company of Biologists, from Ref. [].
